Prazosin
Cricetinae, Comparative Toxicogenomics Database, MeSH D011224

Prazosin binds to protein:
- ADRA1B (PMID 7536677)

Interactions in context:
- Prazosin binds to and results in decreased activity of ADRA1B protein (PMID 11191834)
